# Aminopropylon
KEGG drug D03988

[Properties]
Formula: C16H22N4O2
Exact mass: 302.1743
Mol weight: 302.37

[Efficacy]
Analgesic

[Comment]
Component of Obelon (TN)

[Cross-references]
CAS: 3690-04-8
PubChem: 47205971
LigandBox: D03988
NIKKAJI: J8.212K
